A KEGG ortholog group

Pathways:
* Quorum sensing (map02024)
* Pathogenic Escherichia coli infection (map05130)
* Shigellosis (map05131)

Modules:
* EHEC pathogenicity signature, Shiga toxin (M00363)

Functional classification:
* KEGG Orthology (KO) > Brite Hierarchies > Protein families: signaling and cellular processes > Bacterial toxins
* Bacterial toxins > Type III toxins: Intracellular toxins > Others > Shiga toxin

Name of this ortholog: shiga toxin subunit A
KEGG ortholog K11006
Symbol: stxA

References:
* Muthing J et al. Shiga toxins, glycosphingolipid diversity, and endothelial cell injury. Thromb Haemost 101:252-64 (2009) doi:10.1160/TH08-05-0317
* Asakura H et al. Phylogenetic diversity and similarity of active sites of Shiga toxin (stx) in Shiga toxin-producing Escherichia coli (STEC) isolates from humans and animals. Epidemiol Infect 127:27-36 (2001) doi:10.1017/S0950268801005635
